Redox metabolism

Organism: Cryptosporidium parvum Iowa II
Source: Library of Apicomplexan Metabolic Pathways (LAMP)

Enzymes:
- Peroxiredoxin; EC Number: 1.11.1.15; Gene id: cgd4_740
- Glutathione peroxidase; EC Number: 1.11.1.9; Gene id: cgd3_460
- Superoxide dismutase (Fe); EC Number: 1.15.1.1; Gene id: cgd5_3230
- Ribonucleotide reductase; EC Number: 1.17.4.1; Gene id: cgd6_1950
- Ribonucleotide reductase; EC Number: 1.17.4.1; Gene id: cgd6_690
- Thioredoxin reductase; EC Number: 1.8.1.9; Gene id: cgd2_4320
- Glutathione S-transferase; EC Number: 2.5.1.18; Gene id: cgd7_4780
- Thioredoxin; EC Number: none; Gene id: cgd1_3660
- Glutaredoxin; EC Number: none; Gene id: cgd2_2540
- Thioredoxin; EC Number: none; Gene id: cgd3_2500
- Thioredoxin; EC Number: none; Gene id: cgd4_1650
- Thioredoxin; EC Number: none; Gene id: cgd5_660
- Glutaredoxin; EC Number: none; Gene id: cgd6_3970
- Thioredoxin; EC Number: none; Gene id: cgd7_3170
- Thioredoxin; EC Number: none; Gene id: cgd8_3690

Redox metabolism is an important metabolic pathway in all apicomplexans. This pathway shows the series of oxidation/reduction activities involved in removal of oxidative radicals such as superoxide anions, hydrogen peroxide and other toxic nucleophiles produced from different metabolic reactions. These reactive oxygen species cause oxidative damage to DNA, lipids and proteins. There are several antioxidant systems present in cells to protect them from these damages. This includes enzymes such as superoxide dismutase which reduces superoxide anion to H2O2 and catalase which reduces H2O2 to water and oxygen. The enzyme peroxiredoxin also reduces H2O2. The oxidised peroxiredoxin can be reduced back by thiols such as glutathione and thioredoxin. The glutathione system consists of glutathione and the enzymes glutathione peroxidase, glutathione reductase and glutathione S-transferase [1]. Glutathione is a tripeptide of glutamine-cysteine-glycine and synthesised de novo in two reactions steps. This glutathione synthesis is also included in this pathway. Glutathione synthase is present in Plasmodium falciparum and Toxoplasma gondii and absent in Cryptosporidium species. Glutathione peroxidase and glutathione S-transferase catalyse reduction of oxidative radicals by oxidising glutathione. Glutathione can be reduced back by glutathione reductase [1]. Another redox protein thioredoxin is important in reduction of ribonucleotides to deoxyribonucleotides and its partner thioredoxin reductase catalyses reduction of oxidised thioredoxin using NADPH as electron donor. Catalase and gamma-glutamylcysteine synthetase are the other enzymes present in P. falciparum and T. gondii and absent in Cryptosporidium species.
